Type: protein
Organism: Homo sapiens

Targets:
- [this protein] up-regulates the activity of FGF14 by phosphorylation at Ser228, Ser230. PMID 26917740
- [this protein] up-regulates the activity of SCN2A by phosphorylation at Ser1126, Ser1112, Ser1124. PMID 19064667
- [this protein] down-regulates the activity of F8 by phosphorylation at Ser1656. PMID 8427963

Regulator: CSNK2A3
Identifier: Q8NEV1
Protein name: Casein kinase II subunit alpha 3